Pathway figure: Proposed model for the regulation of phenazine biosynthesis by the TCST system in GP72
Paper: Genetic engineering of Pseudomonas chlororaphis GP72 for the enhanced production of 2-Hydroxyphenazine. Kaiquan Liu, et al. Microb Cell Fact. 2016;15:131. PMC4965901, F5

Caption: Proposed model for the regulation of phenazine biosynthesis by the TCST system in GP72. Solid straight arrows point to genes that are positively regulated. Blunt lines point to genes that are negatively affected. A dashed arrow indicates an unknown or as-yet uncharacterized regulatory pathway. In GP72, the sensors GacS and RpeB are activated by a putative environmental factor. Lon protease negatively affects GacA by controlling its protein stability. GacA positively controls the expression of rsmX, rsmY, and rsmZ, which in turn activates phenazine production by titrating the translation suppressor RsmE. In the absence of RpeA, RpeB is possibly over-phosphorylated by small phospho-donors (PD), resulting in the increased expression of the pip, phzR/phzI and the phenazine biosynthetic genes
